Pathway figure: Life cycle of SARS-CoV-2 in the host cells
Paper: The Human Coronavirus Disease COVID-19: Its Origin, Characteristics, and Insights into Potential Drugs and Its Mechanisms. Lo’ai Alanagreh, et al. Pathogens. 2020 May;9(5):331. PMC7280997, F2

Caption: The life cycle of SARS-CoV-2 in the host cells. The S glycoproteins of the virion bind to the cellular receptor angiotensin-converting enzyme 2 (ACE2) and enters target cells through an endosomal pathway. Following the entry of the virus into the host cell, the viral RNA is unveiled in the cytoplasm. ORF1a and ORF1ab are translated to produce pp1a and pp1ab polyproteins, which are cleaved by the proteases of the RTC. During replication, RTC drives the production full length (−) RNA copies of the genome and used as templates for full-length (+) RNA genomes. During transcription, a nested set of sub-genomic RNAs (sgRNAs), is produced in a manner of discontinuous transcription (fragmented transcription). Even though these sgRNAs may have several open reading frames (ORFs), only the closest ORF (to the 5′ end) will be translated. Following the production of SARS-CoV-2 structural proteins, nucleocapsids are assembled in the cytoplasm and followed by budding into the lumen of the endoplasmic reticulum (ER)–Golgi intermediate compartment. Virions are then released from the infected cell through exocytosis (figure created with biorender.com).
